Organism: Rattus norvegicus

Ligands in cell-cell communication lists:
- Agrn (Agrin): listed by ConnectomeDB2025; inferred from the human pair; PMID 28581497
- Hspg2: listed by ConnectomeDB2025; inferred from the human pair; PMID 25646087
- Lama1: listed by ConnectomeDB2025; inferred from the human pair; PMID 10207021, 16709410
- Lama2: listed by ConnectomeDB2025; inferred from the human pair; PMID 16709410, 27526028
- Lama4: listed by ConnectomeDB2025; inferred from the human pair; PMID 10934193, 16709410
- Lama5: listed by ConnectomeDB2025; inferred from the human pair; PMID 14701821, 16709410
- Lamb1: listed by ConnectomeDB2025; inferred from the human pair; PMID 16709410, 7925941
- Lamb2 (Laminin subunit beta-2): listed by ConnectomeDB2025; inferred from the human pair; PMID 16709410, 7925941
- Lamc1: listed by ConnectomeDB2025; inferred from the human pair; PMID 16709410
- Nrxn1 (Neurexin-1): listed by ConnectomeDB2025; PMID 11470830
- Nrxn2 (Neurexin-2): listed by ConnectomeDB2025; PMID 11470830
- Nrxn3 (Neurexin-3): listed by ConnectomeDB2025; PMID 11470830

Receptor: Dag1